Organism: Homo sapiens
Category: Metabolite Pathway / Drug Action

## Proteins
Protein kinase C alpha type (PRKCA, P17252); Histamine H1 receptor (HRH1, P35367); Nitric oxide synthase, endothelial (NOS3, P29474); Voltage-dependent P/Q-type calcium channel subunit alpha-1A (CACNA1A, O00555); Voltage-dependent L-type calcium channel subunit beta-1 (CACNB1, Q02641); Voltage-dependent calcium channel subunit alpha-2/delta-2 (CACNA2D2, Q9NY47); Inositol 1,4,5-trisphosphate receptor type 1 (ITPR1, Q14643); Myosin light chain 3 (MYL3, P08590); Calmodulin-1 (CALM1, P0DP23); Myosin light chain kinase, smooth muscle (MYLK, Q15746); Phospholipase; Calmodulin

## Genes in the diagram
GNAQ, PLCB1, PPP1CB

## Compounds and other labels in the diagram
Activation; Calcium; Citrulline; Clemastine; diacylglycerol; FAD; Flavin Mononucleotide; Histamine; Hydrogen Ion; Inhibition; Inositol 1,4,5-trisphosphate; L-Arginine; Magnesium; Manganese; NADP; NADPH; Nitric oxide; Oxygen; Phosphatidylinositol 4,5-bisphosphate; Protein; Tetrahydrobiopterin; Water

## Summary
Clemastine is a first-generation ethanolamine H1-antihistamine. H1-antihistamines interfere with the agonist action of histamine at the H1 receptor and are administered to attenuate inflammatory process in order to treat conditions such as allergic rhinitis, allergic conjunctivitis, and urticaria. H1-antihistamines act on H1 receptors in T-cells to inhibit the immune response, in blood vessels to constrict dilated blood vessels, and in smooth muscles of lungs and intestines to relax those muscles. Allergies causes blood vessel dilation which causes swelling (edema) and fluid leakage. Clemastine inhibits the H1 histamine receptor on blood vessel endothelial cells. This normally activates the Gq signalling cascade which activates phospholipase C which catalyzes the production of Inositol 1,4,5-trisphosphate (IP3) and Diacylglycerol (DAG). Because of the inhibition, IP3 doesn't activate the release of calcium from the sarcoplasmic reticulum, and DAG doesn't activate the release of calcium into the cytosol of the endothelial cell. This causes a low concentration of calcium in the cytosol, and it, therefore, cannot bind to calmodulin. Calcium bound calmodulin is required for the activation of the calmodulin-binding domain of nitric oxide synthase. The inhibition of nitric oxide synthesis prevents the activation of myosin light chain phosphatase. This causes an accumulation of myosin light chain-phosphate which causes the muscle to contract and the blood vessel to constrict, decreasing the swelling and fluid leakage from the blood vessels caused by allergens.

## References
PMID 22035879, PMID 7913608, PMID 2174351, PMID 26499181, PMID 11752352, PMID 2890562, PMID 6387510, PMID 1678430, PMID 4074605, PMID 6449094, PMID 6385987, PMID 7925473, PMID 12508121, PMID 3417683, PMID 3357795, PMID 2789520, PMID 11118617

Pathway: Clemastine H1-Antihistamine Blood Vessel Constriction Action Pathway (SMP0126421, PW128019)